One subsystem of iSBO_1134, a genome-scale metabolic model of Shigella boydii Sb227: 19 reactions and 1 gene.

reaction | equation | compartment | EC | gene rule | PMID
Butyrate transport via proton symport, reversible (periplasm) | Butyrate (n-C4:0) [periplasm] + H+ [periplasm] <-> Butyrate (n-C4:0) [cytosol] + H+ [cytosol] | several | - | - | -
Indole transport via proton symport, irreversible (periplasm) | H+ [cytosol] + Indole [cytosol] -> H+ [periplasm] + Indole [periplasm] | several | - | acrA [SBO_0363] | -
3-(3-hydroxyphenyl)propionate transport via proton symport, reversible (periplasm) | 3-(3-hydroxy-phenyl)propionate [periplasm] + H+ [periplasm] <-> 3-(3-hydroxy-phenyl)propionate [cytosol] + H+ [cytosol] | several | - | - | -
Cytosine transport in via proton symport (periplasm) | Cytosine [periplasm] + H+ [periplasm] -> Cytosine [cytosol] + H+ [cytosol] | several | - | - | -
D-galactonate transport via proton symport (periplasm) | D-Galactonate [periplasm] + H+ [periplasm] -> D-Galactonate [cytosol] + H+ [cytosol] | several | - | - | -
5-Dehydro-D-gluconate transport via proton symport, reversible (periplasm) | 5-Dehydro-D-gluconate [periplasm] + H+ [periplasm] <-> 5-Dehydro-D-gluconate [cytosol] + H+ [cytosol] | several | - | - | -
L-xylulose transport in via proton symport (periplasm) | H+ [periplasm] + L-Xylulose [periplasm] -> H+ [cytosol] + L-Xylulose [cytosol] | several | - | - | -
D-allose transport via ABC system (periplasm) | D-Allose [periplasm] + ATP [cytosol] + H2O [cytosol] -> ADP [cytosol] + D-Allose [cytosol] + H+ [cytosol] + Phosphate [cytosol] | several | - | - | -
S-methylmethionine permease (periplasm) | H+ [periplasm] + S-Methyl-L-methionine [periplasm] -> H+ [cytosol] + S-Methyl-L-methionine [cytosol] | several | - | - | -
Cyanate transport via proton symport (periplasm) | Cyanate [periplasm] + H+ [periplasm] -> Cyanate [cytosol] + H+ [cytosol] | several | - | - | -
Shikimate transport in via proton symport (periplasm) | H+ [periplasm] + Shikimate [periplasm] -> H+ [cytosol] + Shikimate [cytosol] | several | - | - | -
Uracil transport in via proton symport (periplasm) | H+ [periplasm] + Uracil [periplasm] <-> H+ [cytosol] + Uracil [cytosol] | several | - | - | -
Acetoacetate transport via proton symport  (periplasm) | Acetoacetate [periplasm] + H+ [periplasm] <-> Acetoacetate [cytosol] + H+ [cytosol] | several | - | - | -
Cytidine transport in via proton symport (periplasm) | Cytidine [periplasm] + H+ [periplasm] <-> Cytidine [cytosol] + H+ [cytosol] | several | - | - | -
Lactose transport via proton symport (periplasm) | H+ [periplasm] + Lactose [periplasm] <-> H+ [cytosol] + Lactose [cytosol] | several | - | - | -
Xanthosine transport via proton symport (periplasm) | H+ [periplasm] + Xanthosine [periplasm] <-> H+ [cytosol] + Xanthosine [cytosol] | several | - | - | -
L-idonate transport via proton symport, reversible (periplasm) | H+ [periplasm] + L-Idonate [periplasm] <-> H+ [cytosol] + L-Idonate [cytosol] | several | 3.6.3 | - | -
Uridine transport in via proton symport (periplasm) | H+ [periplasm] + Uridine [periplasm] <-> H+ [cytosol] + Uridine [cytosol] | several | - | - | -
3-hydroxycinnamic acid transport via proton symport, reversible (periplasm) | 3-hydroxycinnamic acid [periplasm] + H+ [periplasm] <-> 3-hydroxycinnamic acid [cytosol] + H+ [cytosol] | several | - | - | -

Subsystem: Transport; Inner Membrane